Pathway: protein lipoylation via endogenous pathway
Organism: Rubrobacter xylanophilus (strain DSM 9941 / JCM 11954 / NBRC 16129 / PRD-1)

Class: Protein modification

Sub-pathway: protein N(6)-(lipoyl)lysine from octanoyl-[acyl-carrier-protein]
Step 1 of 2: Octanoyltransferase, gene lipB (Rxyl_2547), UniProt Q1AT14, EC 2.3.1.181
  octanoyl-[ACP] + L-lysyl-[protein] = N(6)-octanoyl-L-lysyl-[protein] + holo-[ACP] + H(+) [RHEA:17665]
  Location: Cytoplasm
  Function: Catalyzes the transfer of endogenously produced octanoic acid from octanoyl-acyl-carrier-protein onto the lipoyl domains of lipoate-dependent enzymes. Lipoyl-ACP can also act as a substrate although octanoyl-ACP is likely to be the physiological substrate.
  Evidence for the pathway: by sequence model
Step 2 of 2: Lipoyl synthase, gene lipA (Rxyl_2548), UniProt Q1AT13, EC 2.8.1.8
  [[Fe-S] cluster scaffold protein carrying a second [4Fe-4S](2+) cluster] + N(6)-octanoyl-L-lysyl-[protein] + 2 oxidized [2Fe-2S]-[ferredoxin] + 2 S-adenosyl-L-methionine + 4 H(+) = [[Fe-S] cluster scaffold protein] + N(6)-[(R)-dihydrolipoyl]-L-lysyl-[protein] + 4 Fe(3+) + 2 hydrogen sulfide + 2 5'-deoxyadenosine + 2 L-methionine + 2 reduced [2Fe-2S]-[ferredoxin] [RHEA:16585]
  Cofactors: [4Fe-4S] cluster
  Location: Cytoplasm
  Function: Catalyzes the radical-mediated insertion of two sulfur atoms into the C-6 and C-8 positions of the octanoyl moiety bound to the lipoyl domains of lipoate-dependent enzymes, thereby converting the octanoylated domains into lipoylated derivatives.
  Evidence for the pathway: by sequence model
